Possible Homo sapiens genes, matched automatically to the figure's text: MFN1, FIS1, PINK1, MFN2

Caption: CA regulates the mitochondrial quality and enhances the vitality of LMSCs.
Paper: Cinnamaldehyde regulates mitochondrial quality against hydrogen peroxide induced apoptosis in mouse lung mesenchymal stem cells via the PINK1/Parkin signaling pathway. Shiwen Ke, et al. PeerJ. 2022;10:e14045. PMC9632461, F6
Pathway figure: CA regulates the mitochondrial quality and enhances the vitality of LMSCs
